Glycosylphosphatidylinositol-anchor biosynthesis in Xenopus tropicalis (Western clawed frog) (Silurana tropicalis)

Class: Glycolipid biosynthesis

Member: GPI alpha-1,4-mannosyltransferase I, catalytic subunit, gene pigm, UniProt Q66IJ4, EC 2.4.1.-
  a 2-acyl-6-alpha-D-glucosaminyl-1-(1-radyl,2-acyl-sn-glycero-3-phospho)-1D-myo-inositol + a di-trans,poly-cis-dolichyl beta-D-mannosyl phosphate => a 2-acyl-6-(alpha-D-mannosyl-(1->4)-alpha-D-glucosaminyl)-1-(1-radyl,2-acyl-sn-glycero-3-phospho)-1D-myo-inositol + a di-trans,poly-cis-dolichyl phosphate + H(+) [RHEA:60500]
  Location: Endoplasmic reticulum membrane; Multi-pass membrane protein
  Evidence for the pathway: by similarity
Member: Phosphatidylinositol N-acetylglucosaminyltransferase subunit Y, gene pigy, UniProt P0C1P1
  Location: Endoplasmic reticulum membrane; Multi-pass membrane protein
  Function: Part of the glycosylphosphatidylinositol-N-acetylglucosaminyltransferase (GPI-GnT) complex that catalyzes the transfer of N-acetylglucosamine from UDP-N-acetylglucosamine to phosphatidylinositol and participates in the first step of GPI biosynthesis. May act by regulating the catalytic subunit PIGA.
  Evidence for the pathway: by similarity
